Regulon: Sauraur_010100005257 regulon
Species: Staphylococcus aureus subsp. aureus USA300_TCH1516
Database: Abasy Atlas

Targets (8):
- Sauraur_010100010926, MFS family major facilitator transporter
- Sauraur_010100005232, hypothetical protein
- USA300HOU_0718, major facilitator transporter
- Sauraur_010100013788, ABC superfamily ATP binding cassette transporter, ABC protein
- USA300HOU_0663, ABC transporter ATP-binding protein
- norB (USA300HOU_1373), major facilitator transporter
- USA300HOU_0115, major facilitator transporter
- Sauraur_010100008755, MFS family major facilitator transporter
